Organism: Escherichia coli K-12
EC: 2.4.1.15

Reactions catalysed:
Uridine diphosphate glucose + Glucose 6-phosphate => Uridine 5'-diphosphate + Trehalose 6-phosphate + Hydrogen Ion

Function:
Involved in catalytic activity. Catalyzes the transfer of glucose from UDP-glucose to glucose-6-phosphate to form alpha,alpha-1,1 trehalose-6-phosphate. Acts with retention of the anomeric configuration of the UDP-sugar donor. Essential for viability of the cells at low temperatures and at elevated osmotic strength.

Enzyme or complex: trehalose-6-phosphate synthase (Alpha,alpha-trehalose-phosphate synthase [UDP-forming], otsA, UniProt P31677)